Glycolysis in Clostridium kluyveri (strain ATCC 8527 / DSM 555 / NBRC 12016 / NCIMB 10680 / K1)

Class: Carbohydrate degradation

Sub-pathway: D-glyceraldehyde 3-phosphate from glycerone phosphate
Step 1 of 1: Triosephosphate isomerase, gene tpiA (CKL_3380), UniProt A5N2N7, EC 5.3.1.1
  D-glyceraldehyde 3-phosphate = dihydroxyacetone phosphate [RHEA:18585]
  Location: Cytoplasm
  Evidence for the pathway: by sequence model

Sub-pathway: pyruvate from D-glyceraldehyde 3-phosphate
Step 2 of 5: Phosphoglycerate kinase, gene pgk (CKL_3381), UniProt A5N2N8, EC 2.7.2.3
  (2R)-3-phosphoglycerate + ATP = (2R)-3-phospho-glyceroyl phosphate + ADP [RHEA:14801]
  Location: Cytoplasm
  Evidence for the pathway: by sequence model
Step 3 of 5: 2,3-bisphosphoglycerate-independent phosphoglycerate mutase, gene gpmI (CKL_3379), UniProt A5N2N6, EC 5.4.2.12
  (2R)-2-phosphoglycerate = (2R)-3-phosphoglycerate [RHEA:15901]
  Cofactors: Mn(2+)
  Function: Catalyzes the interconversion of 2-phosphoglycerate and 3-phosphoglycerate.
  Evidence for the pathway: by sequence model
Step 4 of 5: Enolase, gene eno (CKL_3378), UniProt A5N2N5, EC 4.2.1.11
  (2R)-2-phosphoglycerate = phosphoenolpyruvate + H2O [RHEA:10164]
  Cofactors: Mg(2+)
  Location: Cytoplasm. Secreted. Cell surface
  Function: Catalyzes the reversible conversion of 2-phosphoglycerate (2-PG) into phosphoenolpyruvate (PEP). It is essential for the degradation of carbohydrates via glycolysis.
  Evidence for the pathway: by sequence model
